Molybdopterin biosynthesis in Shigella dysenteriae serotype 1 (strain Sd197)

Class: Cofactor biosynthesis

Member: GTP 3',8-cyclase, gene moaA (SDY_0825), UniProt Q32I50, EC 4.1.99.22
  GTP + AH2 + S-adenosyl-L-methionine = (8S)-3',8-cyclo-7,8-dihydroguanosine 5'-triphosphate + 5'-deoxyadenosine + L-methionine + A + H(+) [RHEA:49576]
  Cofactors: [4Fe-4S] cluster
  Function: Catalyzes the cyclization of GTP to (8S)-3',8-cyclo-7,8-dihydroguanosine 5'-triphosphate.
  Evidence for the pathway: by sequence model
Member: Cyclic pyranopterin monophosphate synthase, gene moaC (SDY_0823), UniProt Q32I52, EC 4.6.1.17
  (8S)-3',8-cyclo-7,8-dihydroguanosine 5'-triphosphate = cyclic pyranopterin phosphate + diphosphate [RHEA:49580]
  Evidence for the pathway: by sequence model
